Organism: Arabidopsis thaliana
Source: iPTMnet
Note: the organism is that of the substrates

Substrates (phosphorylation sites) (1):
- AT4G28650 (Leucine-rich repeat transmembrane protein kinase family protein): S864 (UniProt); T710 (UniProt); T741 (UniProt); T742 (UniProt); T862 (UniProt); T880 (UniProt); T992 (UniProt); Y879 (UniProt); PMID 26863186

Enzyme: MIK1
